Organism: Rattus norvegicus
Source: CORUM 5.0

Subunits:
- Cav1
- Strn
- Strn3
- Strn4

Complex: Cav1-Strn-Strn3-Strn4 complex